Reaction: 2-oxoglutarate + UDP-alpha-D-kanosamine = UDP-3-oxo-alpha-D-glucose + L-glutamate
Mass and charge balanced.
Compounds:
- 2-oxoglutarate (MNXM1368744; chebi:16810), C5H4O5, charge -2, SMILES O=C([O-])CCC(=O)C(=O)[O-]
- UDP-alpha-D-kanosamine (MNXM5979; chebi:71964), C15H24N3O16P2, charge -1, SMILES [NH3+][C@@H]1[C@@H](O)[C@@H](OP(=O)([O-])OP(=O)([O-])OC[C@H]2O[C@@H](N3C=CC(=O)NC3=O)[C@H](O)[C@@H]2O)O[C@H](CO)[C@H]1O
- UDP-3-oxo-alpha-D-glucose (MNXM731131; chebi:71965), C15H20N2O17P2, charge -2, SMILES O=C1C=CN([C@@H]2O[C@H](COP(=O)([O-])OP(=O)([O-])O[C@H]3O[C@H](CO)[C@@H](O)C(=O)[C@H]3O)[C@@H](O)[C@H]2O)C(=O)N1
- L-glutamate (MNXM741173; chebi:29985), C5H8NO4, charge -1, SMILES [NH3+][C@@H](CCC(=O)[O-])C(=O)[O-]

The same reaction in each source database:
- KEGG: UDP-3-ketoglucose + L-Glutamate <=> UDP-kanosamine + 2-Oxoglutarate
- ModelSEED: L-Glutamate + UDP-3-ketoglucose = 2-Oxoglutarate + UDP-kanosamine

Names: UDP-3-ketoglucose:L-glutamate aminotransferase
EC numbers: 2.6.1.-
Source identifiers: KEGG R06586, ModelSEED rxn39733
MetaNetX MNXR110372
